hnf1ba (ZFIN:ZDB-GENE-020104-1)
GO-CAM causal activity model. Organism: Danio rerio.

Annotated activities:
- hnf1ba has DNA binding [sequence similarity: PMID 15302404]
- hnf1ba has DNA-binding transcription factor activity [sequence similarity: PMID 15302404]
- hnf1ba acts causally upstream of or within hepaticobiliary system development [genetic interaction: PMID 23720049]
- hnf1ba acts causally upstream of or within otic vesicle formation [mutant phenotype: PMID 17137573]
- hnf1ba acts causally upstream of or within type B pancreatic cell development [mutant phenotype: PMID 23720049]
- hnf1ba acts causally upstream of or within embryonic digestive tract development [mutant phenotype: PMID 11731484]
- hnf1ba acts causally upstream of or within rhombomere 6 development [mutant phenotype: PMID 29945667]
- hnf1ba acts causally upstream of or within hindbrain morphogenesis [mutant phenotype: PMID 17522161]
- hnf1ba acts causally upstream of or within hindbrain development [mutant phenotype: PMID 11731484]
- hnf1ba acts causally upstream of or within tube formation [mutant phenotype: PMID 17632505]
- hnf1ba acts causally upstream of or within semicircular canal morphogenesis [mutant phenotype: PMID 17137573]
- hnf1ba acts causally upstream of or within pancreas development [mutant phenotype: PMID 23720049]
- hnf1ba acts causally upstream of or within anterior/posterior pattern specification [mutant phenotype: PMID 15342476]
- hnf1ba acts causally upstream of or within pancreas regeneration [mutant phenotype: PMID 26963759]
- hnf1ba acts causally upstream of or within liver morphogenesis [mutant phenotype: PMID 20413782]
- hnf1ba acts causally upstream of or within otolith development [genetic interaction: PMID 17522161]
- hnf1ba acts causally upstream of or within glucose homeostasis [mutant phenotype: PMID 26963759]
- hnf1ba acts causally upstream of or within endocrine pancreas development [mutant phenotype: PMID 26963759]
- hnf1ba acts causally upstream of or within liver development [genetic interaction: PMID 23720049]
- hnf1ba acts causally upstream of or within otic placode formation [mutant phenotype: PMID 17137573]
- hnf1ba acts causally upstream of or within anterior/posterior pattern specification involved in pronephros development [genetic interaction: PMID 23160512]
- hnf1ba acts causally upstream of or within otolith morphogenesis [mutant phenotype: PMID 17137573]
- hnf1ba acts causally upstream of or within intrahepatic bile duct development [genetic interaction: PMID 21215262]
- hnf1ba acts causally upstream of or within rhombomere 5 morphogenesis [mutant phenotype: PMID 18945197]
- hnf1ba acts causally upstream of or within rhombomere 6 morphogenesis [mutant phenotype: PMID 18945197]
- hnf1ba acts causally upstream of or within digestive tract morphogenesis [mutant phenotype: PMID 17632505]
- hnf1ba acts causally upstream of or within rhombomere 5 development [mutant phenotype: PMID 12835397]
- hnf1ba has protein dimerization activity [sequence similarity: PMID 15302404]
Other statements:
- hnf1ba (located in nucleus) [curator inference: PMID 15302404]